Enzyme: UDP-N-acetylglucosamine 1-carboxyvinyltransferase
EC 2.5.1.7
Class: Transferases > Transferring alkyl or aryl groups, other than methyl groups > Transferring alkyl or aryl groups, other than methyl groups (only sub-subclass identified to date)
Systematic name: phosphoenolpyruvate:UDP-N-acetyl-alpha-D-glucosamine 1-carboxyvinyltransferase
Also called: MurA transferase; UDP-N-acetylglucosamine 1-carboxyvinyl-transferase; UDP-N-acetylglucosamine enoylpyruvyltransferase; enoylpyruvate transferase; phosphoenolpyruvate-UDP-acetylglucosamine-3-enolpyruvyltransferase; phosphoenolpyruvate:UDP-2-acetamido-2-deoxy-D-glucose 2-enoyl-1-carboxyethyltransferase; phosphoenolpyruvate:uridine diphosphate N-acetylglucosamine enolpyruvyltransferase; phosphoenolpyruvate:uridine-5'-diphospho-N-acetyl-2-amino-2-deoxyglucose 3-enolpyruvyltransferase; phosphopyruvate-uridine diphosphoacetylglucosamine pyruvatetransferase; pyruvate-UDP-acetylglucosamine transferase; pyruvate-uridine diphospho-N-acetylglucosamine transferase; pyruvate-uridine diphospho-N-acetyl-glucosamine transferase; pyruvic-uridine diphospho-N-acetylglucosaminyltransferase; phosphoenolpyruvate:UDP-N-acetyl-D-glucosamine 1-carboxyvinyltransferase

[Reaction]
- phosphoenolpyruvate + UDP-N-acetyl-alpha-D-glucosamine = phosphate + UDP-N-acetyl-3-O-(1-carboxyvinyl)-alpha-D-glucosamine

[Reactions in KEGG]
- Phosphoenolpyruvate + UDP-N-acetyl-alpha-D-glucosamine <=> UDP-N-acetyl-3-(1-carboxyvinyl)-D-glucosamine + Orthophosphate (R00660)

[Substrates]
- phosphoenolpyruvate; UDP-N-acetyl-alpha-D-glucosamine

[Products]
- phosphate; UDP-N-acetyl-3-O-(1-carboxyvinyl)-alpha-D-glucosamine

[Pathways]
- Amino sugar and nucleotide sugar metabolism (map00520)
- Peptidoglycan biosynthesis (map00550)
- Metabolic pathways (map01100)

[Orthologs]
- UDP-N-acetylglucosamine 1-carboxyvinyltransferase (murA, K00790): E. coli murA

[History]
- EC 2.5.1.7 created 1972, modified 1983, modified 2002

[References]
- Gunetileke KG and Anwar RA. Biosynthesis of uridine diphospho-N-acetylmuramic acid. II. Purification and properties of pyruvate-uridine diphospho-N-acetylglucosamine transferase and characterization of uridine diphospho-N-acetylenopyruvylglucosamine. J Biol Chem 243:5770-8 (1968) PMID:5699062
- Zemell RI and Anwar RA. Pyruvate-uridine diphospho-N-acetylglucosamine transferase. Purification to homogeneity and feedback inhibition. J Biol Chem 250:3185-92 (1975) PMID:1123336
- van Heijenoort J. Recent advances in the formation of the bacterial peptidoglycan monomer unit. Nat Prod Rep 18:503-19 (2001) PMID:11699883
